Reactions recorded in ECMDB (Escherichia coli K-12 MG1655)

3-Deoxy-D-manno-octulosonate 8-phosphate + Water => 3-Deoxy-D-manno-octulosonate + Inorganic phosphate (PMID 22102590)
2,3,2'3'-Tetrakis(beta-hydroxymyristoyl)-D-glucosaminyl-1,6-beta-D-glucosamine 1,4'-bisphosphate + CMP-3-Deoxy-D-manno-octulosonate => alpha-Kdo-(2->6)-lipid IV(A) + Cytidine monophosphate (PMID 22102590)
Alpha-Kdo-(2->6)-lipid IV(A) + CMP-3-Deoxy-D-manno-octulosonate => alpha-Kdo-(2->4)-alpha-Kdo-(2->6)-lipid IV(A) + Cytidine monophosphate (PMID 22102590)
2-Keto-3-deoxy-D-gluconic acid + NAD => (4S)-4,6-Dihydroxy-2,5-dioxohexanoate + NADH (PMID 22102590)
5-Dehydro-4-deoxy-D-glucuronate => (4S)-4,6-Dihydroxy-2,5-dioxohexanoate (PMID 22102590)
Adenosine triphosphate + Guanosine monophosphate => ADP + Guanosine diphosphate (PMID 22102590)
Adenosine triphosphate + L-Homoserine => ADP + O-Phosphohomoserine (PMID 22102590)
Adenosine triphosphate + Thymidine => ADP + 5-Thymidylic acid (PMID 22102590)
dTDP-D-Glucose <=> 4,6-Dideoxy-4-oxo-dTDP-D-glucose + Water (R06513; PMID 21988831)
Adenosine triphosphate + D-Ribulose 5-phosphate => ADP + D-Ribulose 1,5-bisphosphate (PMID 22102590)
Adenosine triphosphate + D-Ribose-5-phosphate => Adenosine monophosphate + Phosphoribosyl pyrophosphate (PMID 22102590)
Adenosine triphosphate + Pyruvic acid => ADP + Phosphoenolpyruvic acid (PMID 22102590)
Adenosine triphosphate + a long-chain fatty acid + CoA => Adenosine monophosphate + Pyrophosphate + an acyl-CoA (PMID 22102590)
GlcNAc-MurNAc-L-alanyl-gamma-D-glutamyl-meso-diaminopimelyl-D-alanine + Water => GlcNAc-MurNAc-L-alanyl-gamma-D-glutamyl-meso-diaminopimelate + D-Alanine (PMID 22102590)
Guanosine triphosphate + Water => Guanosine diphosphate + Inorganic phosphate (PMID 22102590)
Acetyl-CoA + a-Ketoisovaleric acid + Water => 2-Isopropylmalic acid + CoA (PMID 22102590)
3-Isopropylmalate + NAD => Ketoleucine + Carbon dioxide + NADH (PMID 22102590)
Isopropylmaleate + Water => 2-Isopropylmalic acid (PMID 22102590)
S-Lactoylglutathione => Glutathione + Pyruvaldehyde (PMID 22102590)
(S)-2-hydroxy acid + Oxygen => 2-oxo acid + Hydrogen peroxide (PMID 22102590)
Protein N(6)-(octanoyl)lysine + 2 Hydrogen sulfide + 2 S-adenosyl-L-methionine => protein N(6)-(lipoyl)lysine + 2 L-Methionine + 2 5'-Deoxyadenosine (PMID 22102590)
L-Lactic acid + 2 Ferricytochrome c => Pyruvic acid + 2 Ferrocytochrome c + 2 Hydrogen ion (PMID 22102590)
Adenosine triphosphate + lipoate => Pyrophosphate + Lipoyl-AMP (PMID 22102590)
Lipoyl-AMP + protein => protein N(6)-(lipoyl)lysine + Adenosine monophosphate (PMID 22102590)
(R)-3-hydroxytetradecanoyl-[acyl-carrier-protein] + Uridine diphosphate-N-acetylglucosamine => [acyl-carrier-protein] + UDP-3-O-(3-Hydroxymyristoyl)-N-acetylglucosamine (PMID 22102590)
UDP-2,3-Bis(3-hydroxytetradecanoyl)glucosamine + 2,3-bis((3R)-3-hydroxymyristoyl)-beta-D-glucosaminyl 1-phosphate => Uridine 5'-diphosphate + 2,3-bis(3-Hydroxytetradecanoyl)-D-glucosaminyl-1,6-beta-D-2,3-bis(3-hydroxytetradecanoyl)-beta-D-glucosaminyl 1-phosphate (PMID 22102590)
UDP-3-O-(3-Hydroxymyristoyl)-N-acetylglucosamine + Water => UDP-3-O-(3-hydroxytetradecanoyl)-glucosamine + Acetic acid (PMID 22102590)
(3R)-3-hydroxymyristoyl-[acyl-carrier-protein] + UDP-3-O-((3R)-hydroxymyristoyl)-alpha-D-glucosamine => UDP-2,3-bis(O-(3R)-3-Hydroxymyristoyl)-alpha-D-glucosamine + a holo-[acyl-carrier-protein] (PMID 22102590)
UDP-2,3-bis((3R)-3-hydroxymyristoyl)-alpha-D-glucosamine + Water => 2,3-bis((3R)-3-hydroxymyristoyl)-beta-D-glucosaminyl 1-phosphate + Uridine 5'-monophosphate (PMID 22102590)
Adenosine triphosphate + (2-N,3-O-bis(3-hydroxytetradecanoyl)-beta-D-glucosaminyl)-(1->6)-(2-N,3-O-bis(3-hydroxytetradecanoyl)-beta-D-glucosaminyl phosphate) => ADP + (2-N,3-O-bis(3-Hydroxytetradecanoyl)-4-O-phosphono-beta-D-glucosaminyl)-(1->6)-(2-N,3-O-bis(3-hydroxytetradecanoyl)-beta-D-glucosaminyl phosphate) (PMID 22102590)
S-Ribosyl-L-homocysteine => L-Homocysteine + (4S)-4,5-Dihydroxypentan-2,3-dione (PMID 22102590)
Adenosine triphosphate + L-Threo-2-pentulose => ADP + L-Xylulose 5-phosphate (PMID 22102590)
Adenosine triphosphate + 3-Dehydro-L-gulonate => ADP + 3-Dehydro-L-gulonate 6-phosphate (PMID 22102590)
Acetyl-CoA + D-Maltose => CoA + Acetyl-maltose (PMID 22102590)
Adenosine triphosphate + D-Fructose => ADP + Fructose 6-phosphate (PMID 22102590)
Adenosine triphosphate + Water + D-Maltose => ADP + Inorganic phosphate + D-Maltose (PMID 22102590)
2 S-Adenosylmethionine + Uroporphyrinogen III => 2 S-Adenosylhomocysteine + Precorrin 2 + Hydrogen ion (R03194; PMID 21988831)
L-Cystathionine + Water => L-Homocysteine + Ammonia + Pyruvic acid (PMID 22102590)
Alpha-D-mannose 1-phosphate => Mannose 6-phosphate (PMID 22102590)
Guanosine triphosphate + Alpha-D-mannose 1-phosphate => Pyrophosphate + Guanosine diphosphate mannose (PMID 22102590)
Acetyl-CoA + Water + Glyoxylic acid => L-Malic acid + CoA (PMID 22102590)
Adenosine triphosphate + Water => Adenosine monophosphate + Pyrophosphate (PMID 22102590)
Adenosine triphosphate + Water + xenobiotic(In) => ADP + Inorganic phosphate + xenobiotic(Out) (PMID 22102590)
An all-trans-polyprenyl diphosphate + 1,4-Dihydroxy-2-naphthoic acid => a demethylmenaquinol + Pyrophosphate + Carbon dioxide (PMID 22102590)
4-(2-Carboxyphenyl)-4-oxobutanoyl-CoA => 1,4-Dihydroxy-2-naphthoyl-CoA + Water (PMID 22102590)
Isochorismate + Oxoglutaric acid => 2-Succinyl-5-enolpyruvyl-6-hydroxy-3-cyclohexene-1-carboxylate + Carbon dioxide (PMID 22102590)
Adenosine triphosphate + 2-Succinylbenzoate + CoA => Adenosine monophosphate + Pyrophosphate + 2-Succinylbenzoyl-CoA (PMID 22102590)
Succinyl-CoA + L-Homoserine => CoA + O-Succinyl-L-homoserine (PMID 22102590)
O-Succinyl-L-homoserine + L-Cysteine => L-Cystathionine + Succinic acid (PMID 22102590)
5-methyltetrahydropteroyltri-L-glutamate + L-Homocysteine => tetrahydropteroyltri-L-glutamate + L-Methionine (PMID 22102590)
5-Methyltetrahydrofolic acid + NAD(P)(+) => 5,10-Methylene-THF + NAD(P)H (PMID 22102590)
5-Methyltetrahydrofolic acid + L-Homocysteine => Tetrahydrofolic acid + L-Methionine (PMID 22102590)
Adenosine triphosphate + L-Methionine + Water => Inorganic phosphate + Pyrophosphate + S-adenosyl-L-methionine (PMID 22102590)
Dihydroxyacetone phosphate => Pyruvaldehyde + Inorganic phosphate (PMID 22102590)
3-(3-Hydroxyphenyl)propanoic acid + NADH + Oxygen => 3-(2,3-Dihydroxyphenyl)propanoate + Water + NAD (PMID 22102590)
3-Hydroxycinnamic acid + NADH + Oxygen => Trans-2,3-Dihydroxycinnamate + Water + NAD (PMID 22102590)
3-(2,3-Dihydroxyphenyl)propanoate + Oxygen => 2-Hydroxy-6-oxonona-2,4-diene-1,9-dioate (PMID 22102590)
Trans-2,3-Dihydroxycinnamate + Oxygen => 2-Hydroxy-6-ketononatrienedioate (PMID 22102590)
(2E,4Z)-2-hydroxy-6-oxonona-2,4-diene-1,9-dioate + Water => 2-oxopent-4-enoate + Succinic acid (PMID 22102590)
(2E,4Z,7E)-2-hydroxy-6-oxonona-2,4,7-triene-1,9-dioate + Water => 2-oxopent-4-enoate + Fumaric acid (PMID 22102590)